Pathway figure: Rapamycin and paclitaxel nanoparticles synergistically target the PI3K/Akt/mTOR pathway by suppressing feedback loop Akt phosphorylation
Paper: Colocalized Delivery of Rapamycin and Paclitaxel to Tumors Enhances Synergistic Targeting of the PI3K/Akt/mTOR Pathway. Elvin Blanco, et al. Mol Ther. 2014 Jul;22(7):1310-1319. PMC4088997, Figure 5
Candidate Homo sapiens genes, from OCR of the figure and alias matching: IRS1, PTEN, BAD

Caption: Rapamycin and paclitaxel nanoparticles synergistically target the PI3K/Akt/mTOR pathway by suppressing feedback loop Akt phosphorylation. Rapamycin nanoparticle treatment alone caused a decrease in phosphorylated S6 and S6K, as well as 4E-BP1, and an increase in pAkt through feedback loop activation. Rapamycin and paclitaxel delivered within the same nanoparticle also led to a decrease in phosphorylated S6, S6K, and 4E-BP1, but resulted in a decrease in pAkt. Combination therapy also inhibited phosphorylation of PRAS40, Bad, and GSK3β, all previously shown to increase with rapamycin treatment alone. Colocalized delivery of rapamycin and paclitaxel also showed a decrease in phosphorylation of FoxO proteins. Taken together, the effects of combination therapy led to synergistic enhancement of cell death by decreasing protein translation, increasing apoptosis, and decreasing cell cycle progression.
